Reaction: Periplasmic O antigen group O:59 polysaccharide with a short chain length (15 repeat units) + 4 undecaprenyl diphosphate = 5 Periplasmic O antigen group O:59 repeat unit on undecaprenyl diphosphate carrier
Not balanced or not checked.
Compounds:
- Periplasmic O antigen group O:59 polysaccharide with a short chain length (15 repeat units) (MNXM1092384; biggM:OA59_ST)
- undecaprenyl diphosphate (MNXM1364680; chebi:53042), C55H92O7P2, charge 0, SMILES CC(C)=CCCC(C)=CCCC(C)=CCCC(C)=CCCC(C)=CCCC(C)=CCCC(C)=CCCC(C)=CCCC(C)=CCCC(C)=CCCC(C)=CCOP(=O)(O)OP(=O)(O)O
- Periplasmic O antigen group O:59 repeat unit on undecaprenyl diphosphate carrier (MNXM1094379; biggM:udcdpglcnac_a1_3_rmn_a1_4_glcnac_b1_3_gal)

The same reaction in each source database:
- BiGG: 4 Undecaprenyl diphosphate + Periplasmic O antigen group O:59 polysaccharide with a short chain length (15 repeat units) = 5 Periplasmic O antigen group O:59 repeat unit on undecaprenyl diphosphate carrier

Names: O-antigen group O:59 polymerase yielding a short O antigen length (15 repeat units)

Source identifiers: BiGG OA59PST
MetaNetX MNXR160060
